SBML model, repository JRaviLab/start-bycc: start-bycc (part 1 of 2)

Compartments: cell (size 1); cytoplasm (size 0.8); nucleus (size 0.2)

Species
- MASS: symbol MASS_1; in cell; initial 1.13467
- CLN2: symbol CLN2_1; in cell; initial 0.195608
- CLB5: symbol CLB5_1; in cell; initial 0.0767894
- CLB2: symbol CLB2_1; in cell; initial 0.0694307
- SIC1: symbol SIC1_1; in cell; initial 0.0368176
- SIC1P: symbol SIC1P_1; in cell; initial 0.00518982
- C2: symbol C2_1; in cell; initial 0.197341
- C5: symbol C5_1; in cell; initial 0.0796549
- C2P: symbol C2P_1; in cell; initial 0.0128083
- C5P: symbol C5P_1; in cell; initial 0.00476746
- CDC6: symbol CDC6_1; in cell; initial 0.133968
- CDC6P: symbol CDC6P_1; in cell; initial 0.0356315
- F2: symbol F2_1; in cell; initial 0.117542
- F5: symbol F5_1; in cell; initial 0.00010481
- F2P: symbol F2P_1; in cell; initial 0.0280767
- F5P: symbol F5P_1; in cell; initial 2.14023e-05
- SWI5: symbol SWI5_1; in cell; initial 0.803439
- SWI5P: symbol SWI5P_1; in cell; initial 0.0170776
- IE: symbol IE_1; in cell; initial 0.516152
- IEP: symbol IEP_1; in cell; initial 0.483848
- CDC20i: symbol CDC20i_1; in cell; initial 0.787592
- CDC20: symbol CDC20_1; in cell; initial 0.706006
- CDH1: symbol CDH1_1; in cell; initial 0.996005
- CDH1i: symbol CDH1i_1; in cell; initial 0.00399464
- CDC14: symbol CDC14_1; in cell; initial 0.685695
- NET1: symbol NET1_1; in cell; initial 0.00656819
- RENT: symbol RENT_1; in cell; initial 0.643416
- NET1P: symbol NET1P_1; in cell; initial 1.27913
- RENTP: symbol RENTP_1; in cell; initial 0.870888
- TEM1GDP: symbol TEM1GDP_1; in cell; initial 0.123253
- TEM1GTP: symbol TEM1GTP_1; in cell; initial 0.876747
- CDC15i: symbol CDC15i_1; in cell; initial 0.347565
- CDC15: symbol CDC15_1; in cell; initial 0.652435
- PDS1: symbol PDS1_1; in cell; initial 0.0118585
- ESP1: symbol ESP1_1; in cell; initial 0.520542
- PE: symbol PE_1; in cell; initial 0.479458
- ORI: symbol ORI_1; in cell; initial 0.0291412
- BUD: symbol BUD_1; in cell; initial 0.015411
- SPN: symbol SPN_1; in cell; initial 0.0325796
- MAD2: symbol MAD2_1; in cell; initial 0.01
- LTE1: symbol LTE1_1; in cell; initial 0.1
- BUB2: symbol BUB2_1; in cell; initial 0.2
- D: symbol D_1; in cell
- F: symbol F_1; in cell
- CLB2T: symbol CLB2T_1; in cell
- CLB5T: symbol CLB5T_1; in cell
- CDC14T: symbol CDC14T_1; in cell
- NET1T: symbol NET1T_1; in cell
- SIC1T: symbol SIC1T_1; in cell
- CDC6T: symbol CDC6T_1; in cell
- CKIT: symbol CKIT_1; in cell
- MCM1: symbol MCM1_1; in cell
- Vacln3: symbol Vacln3_1; in cell
- YDJ1: symbol YDJ1_1; in cell
- SSA1: symbol SSA1_1; in cell
- BCK2: symbol BCK2_1; in cell
- CLN3: symbol CLN3_1; in cell; initial 0.004. Nuclear Cln3
- Vdb2: symbol Vdb2_1; in cell
- Vdb5: symbol Vdb5_2; in cell
- Vkpc1: symbol Vkpc1_1; in cell
- Vppc1: symbol Vppc1_1; in cell
- Vkpf6: symbol Vkpf6_1; in cell
- Vppf6: symbol Vppf6_1; in cell
- Vd2c1: symbol Vd2c1_1; in cell
- Vd2f6: symbol Vd2f6_1; in cell
- Vaiep: symbol Vaiep_1; in cell
- Vd20: symbol Vd20_1; in cell
- Vacdh: symbol Vacdh_1; in cell
- Vicdh: symbol Vicdh_1; in cell
- Vkpnet: symbol Vkpnet_1; in cell
- PP2A: symbol PP2A_1; in cell
- Vppnet: symbol Vppnet_1; in cell
- Vdpds: symbol Vdpds_1; in cell
- Vpn: symbol Vpn_1; in cell
- Vpcln: symbol Vpcln_1; in cell
- Vppcln: symbol Vppcln_1; in cell
- Vpnm: symbol Vpnm_1; in cell
- Vpclnm: symbol Vpclnm_1; in cell
- Vpnw: symbol Vpnw_1; in cell
- Vpclnw: symbol Vpclnw_1; in cell
- Vpclb: symbol Vpclb_1; in cell
- Vpp14: symbol Vpp14_1; in cell
- Vpclb26: symbol Vpclb26_1; in cell
- Vppase: symbol Vppase_1; in cell
- SWI4: symbol SWI4_1; in nucleus; initial 5.5
- SWI6: symbol SWI6_1; in nucleus; initial 30
- WHI5: symbol WHI5_1; in nucleus; initial 10
- MBP1: symbol MBP1_1; in nucleus; initial 5.5. dep sp
- PROM2: symbol PROM2_1; in nucleus; initial 2. dep sp
- PROM5: symbol PROM5_1; in nucleus; initial 2. dep sp
- NRM1: symbol NRM1_1; in nucleus; initial 0
- SWI4C: symbol SWI4C_1; in cytoplasm; initial 0
- SWI4PC: symbol SWI4PC_1; in cytoplasm; initial 0. dep sp
- SWI4P: symbol SWI4P_1; in nucleus; initial 0
- SWI4B: symbol SWI4B_1; in nucleus; initial 0
- SWI4F: symbol SWI4F_1; in nucleus; initial 0
- W4B: symbol W4B_1; in nucleus; initial 0. new
- SBFF: symbol SBFF_1; in nucleus; initial 0
- SBFF4P: symbol SBFF4P_1; in nucleus; initial 0
- SBFF6P: symbol SBFF6P_1; in nucleus; initial 0
- SBFF6PQ: symbol SBFF6PQ_1; in nucleus; initial 0
- SBFF46P: symbol SBFF46P_1; in nucleus; initial 0
- SBFF46PQ: symbol SBFF46PQ_1; in nucleus; initial 0
- SBFB: symbol SBFB_1; in nucleus; initial 0
- SBFB6P: symbol SBFB6P_1; in nucleus; initial 0
- SBFB6PQ: symbol SBFB6PQ_1; in nucleus; initial 0
- WSF: symbol WSF_1; in nucleus; initial 0
- WSF4P: symbol WSF4P_1; in nucleus; initial 0
- WSF5P: symbol WSF5P_1; in nucleus; initial 0
- WSF6P: symbol WSF6P_1; in nucleus; initial 0
- WSF6PQ: symbol WSF6PQ_1; in nucleus; initial 0
- WSF45P: symbol WSF45P_1; in nucleus; initial 0
- WSF46P: symbol WSF46P_1; in nucleus; initial 0
- WSF46PQ: symbol WSF46PQ_1; in nucleus; initial 0
- WSF56P: symbol WSF56P_1; in nucleus; initial 0
- WSB: symbol WSB_1; in nucleus; initial 0
- WSB5P: symbol WSB5P_1; in nucleus; initial 0
- WSB6P: symbol WSB6P_1; in nucleus; initial 0
- WSB6PQ: symbol WSB6PQ_1; in nucleus; initial 0
- WSB56P: symbol WSB56P_1; in nucleus; initial 0
- SWI6C: symbol SWI6C_1; in cytoplasm; initial 0
- SWI6QC: symbol SWI6QC_1; in cytoplasm; initial 0
- SWI6PQC: symbol SWI6PQC_1; in cytoplasm; initial 0. dep sp
- SWI6P: symbol SWI6P_1; in nucleus; initial 0
- SWI6PQ: symbol SWI6PQ_1; in nucleus; initial 0
- MBFF: symbol MBFF_1; in nucleus; initial 0
- MBFi: symbol MBFi_1; in nucleus; initial 0
- MBFa: symbol MBFa_1; in nucleus; initial 0
- MBFp: symbol MBFp_1; in nucleus; initial 0
- MBFo: symbol MBFo_1; in nucleus; initial 0
- MBFpo: symbol MBFpo_1; in nucleus; initial 0
- WMB: symbol WMB_1; in nucleus; initial 0. new-AUG29 2011
- WHI5PC: symbol WHI5PC_1; in cytoplasm; initial 0. dep sp
- WHI5C: symbol WHI5C_1; in cytoplasm; initial 0
- WHI5PN: symbol WHI5PN_1; in nucleus; initial 0
- SWI6CTOT: symbol SWI6CTOT_1; in cytoplasm
- SBFact: symbol SBFact_1; in nucleus
- MBFact: symbol MBFact_1; in nucleus
- SBFa1: symbol SBFa1_1; in cell
- TCYCLE: symbol TCYCLE_1; in cell; initial 0.725573
- ORIFLAG: symbol ORIFLAG_1; in cell; initial 1
- Twhi5: symbol Twhi5_1; in cell; initial 0
- Mwhi5: symbol Mwhi5_1; in cell; initial 0
- TBUD: symbol TBUD_1; in cell; initial 0
- MBUD: symbol MBUD_1; in cell; initial 0
- TORI: symbol TORI_1; in cell; initial 1000
- UDNA: symbol UDNA_1; in cell; initial 0
- REPDNA: symbol REPDNA_1; in cell; initial 0
- TSPN: symbol TSPN_1; in cell; initial 0
- SPNALIGN: symbol SPNALIGN_1; in cell; initial 0
- SACOFF: symbol SACOFF_1; in cell; initial 0
- SWI4nucf: symbol SWI4nucf_1; in cell
- WHI5nucf: symbol WHI5nucf_1; in cell
- SWI6nucf: symbol SWI6nucf_1; in cell
- WHI5cycf: symbol WHI5cycf_1; in cell
- CLN310x: symbol CLN310x_1; in cell
- MASSBIRTH: symbol MASSBIRTH_1; in cell; initial 1.12861
- MitCat: symbol MitCat_1; in cell; initial 0
- SWI6T: symbol T0_1; in cell
- MBP1T: symbol T1_1; in cell
- PROM5T: symbol T2_1; in nucleus
- WHI5T: symbol T3_1; in cell
- SWI4T: symbol T4_1; in cell
- PROM2T: symbol T5_1; in nucleus
- ESP1T: symbol T6_1; in cell
- CDC15T: symbol T7_1; in cell
- TEM1T: symbol T8_1; in cell
- IET: symbol T9_1; in cell
- T0: symbol T0_2
- T1: symbol T1_2
- T2: symbol T2_2
- T3: symbol T3_2
- T4: symbol T4_2
- T5: symbol T5_2
- T6: symbol T6_2
- T7: symbol T7_2
- T8: symbol T8_2
- T9: symbol T9_2
- SBFa2: symbol SBFa2_1; in cell
- SBFa3: symbol SBFa3_1; in cell
- SBFa4: symbol SBFa4_1; in cell
- SBFa5: symbol SBFa5_1; in cell

Reactions
1. Growth: (nothing) => MASS
   rate = Mass_Action_0_1(mu_1 * MASS_1 * (1 - MASS_1 / MAXMASS_1))
2. Other Cyclin regulation
3. reaction_1: (nothing) => CLN2
   modifiers: SBFact (raises the rate), MBFact (raises the rate)
   rate = Mass_Action_0_1(ksn2_1 + ksn2_2 * SBFact_1 + ksn2_3 * MBFact_1)
4. reaction_2: CLN2 => (nothing)
   rate = Mass_Action_1_1(kdn2_1, CLN2_1)
5. reaction_3: (nothing) => CLB5
   modifiers: SBFact (raises the rate), MBFact (raises the rate), MASS (raises the rate)
   rate = Mass_Action_0_1((ksb5_1 + ksb5_2 * SBFact_1 + ksb5_3 * MBFact_1) * MASS_1)
6. reaction_4: CLB5 => (nothing)
   modifier: Vdb5 (raises the rate)
   rate = Mass_Action_1_1(Vdb5_2, CLB5_1)
7. reaction_5: (nothing) => CLB2
   modifiers: MCM1 (raises the rate), MASS (raises the rate)
   rate = Mass_Action_0_1((ksb2_1 + ksb2_2 * MCM1_1) * MASS_1)
8. reaction_6: CLB2 => (nothing)
   modifier: Vdb2 (raises the rate)
   rate = Mass_Action_1_1(Vdb2_1, CLB2_1)
9. SIC1 REGLN OF CLBS
10. reaction_9: (nothing) => SIC1
   modifier: SWI5 (raises the rate)
   rate = Mass_Action_0_1(ksc1_1 + ksc1_2 * SWI5_1)
11. reaction_10: SIC1 => (nothing)
   rate = Mass_Action_1_1(kdc1_1, SIC1_1)
12. reaction_11: SIC1 <=> SIC1P
   modifier: Vkpc1 (raises the rate)
   rate = Mass_Action_1_1(Vkpc1_1, SIC1_1)
13. reaction_12: SIC1P <=> SIC1
   modifier: Vppc1 (raises the rate)
   rate = Mass_Action_1_1(Vppc1_1, SIC1P_1)
14. reaction_13: SIC1P => (nothing)
   rate = Mass_Action_1_1(kd3c1_1, SIC1P_1)
15. reaction_14: CLB2 + SIC1 <=> C2
   rate = Mass_Action_2_1(kasb2_1, CLB2_1, SIC1_1)
16. reaction_15: C2 <=> CLB2 + SIC1
   rate = Mass_Action_1_1(kdib2_1, C2_1)
17. reaction_16: CLB5 + SIC1 <=> C5
   rate = Mass_Action_2_1(kasb5_1, CLB5_1, SIC1_1)
18. reaction_17: C5 <=> CLB5 + SIC1
   rate = Mass_Action_1_1(kdib5_1, C5_1)
19. reaction_18: C2 <=> C2P
   modifier: Vkpc1 (raises the rate)
   rate = Mass_Action_1_1(Vkpc1_1, C2_1)
20. reaction_19: C2P <=> C2
   modifier: Vppc1 (raises the rate)
   rate = Mass_Action_1_1(Vppc1_1, C2P_1)
21. reaction_20: C5 <=> C5P
   modifier: Vkpc1 (raises the rate)
   rate = Mass_Action_1_1(Vkpc1_1, C5_1)
22. reaction_21: C5P <=> C5
   modifier: Vppc1 (raises the rate)
   rate = Mass_Action_1_1(Vppc1_1, C5P_1)
23. reaction_22: C2 <=> SIC1
   modifier: Vdb2 (raises the rate)
   rate = Mass_Action_1_1(Vdb2_1, C2_1)
24. reaction_23: C5 <=> SIC1
   modifier: Vdb5 (raises the rate)
   rate = Mass_Action_1_1(Vdb5_2, C5_1)
25. reaction_24: C2P <=> CLB2
   rate = Mass_Action_1_1(kd3c1_1, C2P_1)
26. reaction_25: C5P <=> CLB5
   rate = Mass_Action_1_1(kd3c1_1, C5P_1)
27. reaction_26: C2P <=> SIC1P
   modifier: Vdb2 (raises the rate)
   rate = Mass_Action_1_1(Vdb2_1, C2P_1)
28. reaction_27: C5P <=> SIC1P
   modifier: Vdb5 (raises the rate)
   rate = Mass_Action_1_1(Vdb5_2, C5P_1)
29. CDC6 REGLN OF CLBS
30. reaction_29: (nothing) => CDC6
   modifiers: SWI5 (raises the rate), SBFact (raises the rate)
   rate = Mass_Action_0_1(ksf6_1 + ksf6_2 * SWI5_1 + ksf6_3 * SBFact_1)
31. reaction_30: CDC6 => (nothing)
   rate = Mass_Action_1_1(kdf6_1, CDC6_1)
32. reaction_31: CDC6 <=> CDC6P
   modifier: Vkpf6 (raises the rate)
   rate = Mass_Action_1_1(Vkpf6_1, CDC6_1)
33. reaction_32: CDC6P <=> CDC6
   modifier: Vppf6 (raises the rate)
   rate = Mass_Action_1_1(Vppf6_1, CDC6P_1)
34. reaction_33: CDC6P => (nothing)
   rate = Mass_Action_1_1(kd3f6_1, CDC6P_1)
35. reaction_34: CLB2 + CDC6 <=> F2
   rate = Mass_Action_2_1(kasf2_1, CLB2_1, CDC6_1)
36. reaction_35: F2 <=> CLB2 + CDC6
   rate = Mass_Action_1_1(kdif2_1, F2_1)
37. reaction_36: CLB5 + CDC6 <=> F5
   rate = Mass_Action_2_1(kasf5_1, CLB5_1, CDC6_1)
38. reaction_37: F5 <=> CLB5 + CDC6
   rate = Mass_Action_1_1(kdif5_1, F5_1)
39. reaction_38: F2 <=> F2P
   modifier: Vkpf6 (raises the rate)
   rate = Mass_Action_1_1(Vkpf6_1, F2_1)
40. reaction_39: F2P <=> F2
   modifier: Vppf6 (raises the rate)
   rate = Mass_Action_1_1(Vppf6_1, F2P_1)
41. reaction_40: F5 <=> F5P
   modifier: Vkpf6 (raises the rate)
   rate = Mass_Action_1_1(Vkpf6_1, F5_1)
42. reaction_41: F5P <=> F5
   modifier: Vppf6 (raises the rate)
   rate = Mass_Action_1_1(Vppf6_1, F5P_1)
43. reaction_42: F2 <=> CDC6
   modifier: Vdb2 (raises the rate)
   rate = Mass_Action_1_1(Vdb2_1, F2_1)
44. reaction_43: F5 <=> CDC6
   modifier: Vdb5 (raises the rate)
   rate = Mass_Action_1_1(Vdb5_2, F5_1)
45. reaction_44: F2P <=> CLB2
   rate = Mass_Action_1_1(kd3f6_1, F2P_1)
46. reaction_45: F5P <=> CLB5
   rate = Mass_Action_1_1(kd3f6_1, F5P_1)
47. reaction_46: F2P <=> CDC6P
   modifier: Vdb2 (raises the rate)
   rate = Mass_Action_1_1(Vdb2_1, F2P_1)
48. reaction_47: F5P <=> CDC6P
   modifier: Vdb5 (raises the rate)
   rate = Mass_Action_1_1(Vdb5_2, F5P_1)
49. SWI5 REGULATION
50. reaction_49: (nothing) => SWI5
   modifier: MCM1 (raises the rate)
   rate = Mass_Action_0_1(ksswi_1 + ksswi_2 * MCM1_1)
51. reaction_50: SWI5 => (nothing)
   rate = Mass_Action_1_1(kdswi_1, SWI5_1)
52. reaction_51: SWI5 <=> SWI5P
   modifier: CLB2 (raises the rate)
   rate = Mass_Action_1_1(kiswi_1 * CLB2_1, SWI5_1)
53. reaction_52: SWI5P <=> SWI5
   modifier: CDC14 (raises the rate)
   rate = Mass_Action_1_1(kaswi_1 * CDC14_1, SWI5P_1)
54. reaction_53: SWI5P => (nothing)
   rate = Mass_Action_1_1(kdswi_1, SWI5P_1)
55. IEP REGULATION
56. reaction_55: IE <=> IEP
   modifier: Vaiep (raises the rate)
   rate = Michaelis_Menten_1(1, Jaiep_1, Vaiep_1, IE_1)
57. reaction_56: IEP <=> IE
   rate = Michaelis_Menten_1(1, Jiiep_1, kiiep_1, IEP_1)
58. CDC20 REGULATION
59. reaction_58: (nothing) => CDC20i
   modifier: MCM1 (raises the rate)
   rate = Mass_Action_0_1(ks20_1 + ks20_2 * MCM1_1)
60. reaction_59: CDC20i => (nothing)
   modifier: Vd20 (raises the rate)
   rate = Mass_Action_1_1(Vd20_1, CDC20i_1)
61. reaction_60: CDC20i <=> CDC20
   modifier: IEP (raises the rate)
   rate = Mass_Action_1_1(ka20_1 + ka20_2 * IEP_1, CDC20i_1)
62. reaction_61: CDC20 <=> CDC20i
   modifier: MAD2 (raises the rate)
   rate = Mass_Action_1_1(MAD2_1, CDC20_1)
63. reaction_62: CDC20 => (nothing)
   modifier: Vd20 (raises the rate)
   rate = Mass_Action_1_1(Vd20_1, CDC20_1)
64. CDH1 REGULATION
65. reaction_64: (nothing) => CDH1
   rate = Mass_Action_0_1(kscdh_1)
66. reaction_65: CDH1 => (nothing)
   rate = Mass_Action_1_1(kdcdh_1, CDH1_1)
67. reaction_66: CDH1 <=> CDH1i
   modifier: Vicdh (raises the rate)
   rate = Michaelis_Menten_1(1, Jicdh_1, Vicdh_1, CDH1_1)
68. reaction_67: CDH1i <=> CDH1
   modifier: Vacdh (raises the rate)
   rate = Michaelis_Menten_1(1, Jacdh_1, Vacdh_1, CDH1i_1)
69. reaction_68: CDH1i => (nothing)
   rate = Mass_Action_1_1(kdcdh_1, CDH1i_1)
70. CDC14-NET1
71. reaction_70: (nothing) => CDC14
   rate = Mass_Action_0_1(ks14_1)
72. reaction_71: CDC14 => (nothing)
   rate = Mass_Action_1_1(kd14_1, CDC14_1)
73. reaction_72: (nothing) => NET1
   rate = Mass_Action_0_1(ksnet_1)
74. reaction_73: NET1 => (nothing)
   rate = Mass_Action_1_1(kdnet_1, NET1_1)
75. reaction_74: NET1 <=> NET1P
   modifier: Vkpnet (raises the rate)
   rate = Mass_Action_1_1(Vkpnet_1, NET1_1)
76. reaction_75: NET1P <=> NET1
   modifier: Vppnet (raises the rate)
   rate = Mass_Action_1_1(Vppnet_1, NET1P_1)
77. reaction_76: NET1P => (nothing)
   rate = Mass_Action_1_1(kdnet_1, NET1P_1)
78. reaction_72: CDC14 + NET1 <=> RENT
   rate = Mass_Action_2_1(kasrent_1, CDC14_1, NET1_1)
79. reaction_73: RENT <=> CDC14 + NET1
   rate = Mass_Action_1_1(kdirent_1, RENT_1)
80. reaction_79: CDC14 + NET1P <=> RENTP
   rate = Mass_Action_2_1(kasrentp_1, CDC14_1, NET1P_1)
81. reaction_80: RENTP <=> CDC14 + NET1P
   rate = Mass_Action_1_1(kdirentp_1, RENTP_1)
82. reaction_81: RENT <=> RENTP
   modifier: Vkpnet (raises the rate)
   rate = Mass_Action_1_1(Vkpnet_1, RENT_1)
83. reaction_82: RENTP <=> RENT
   modifier: Vppnet (raises the rate)
   rate = Mass_Action_1_1(Vppnet_1, RENTP_1)
84. reaction_83: RENT <=> CDC14
   rate = Mass_Action_1_1(kdnet_1, RENT_1)
85. reaction_84: RENTP <=> CDC14
   rate = Mass_Action_1_1(kdnet_1, RENTP_1)
86. reaction_85: RENT <=> NET1
   rate = Mass_Action_1_1(kd14_1, RENT_1)
87. reaction_86: RENTP <=> NET1P
   rate = Mass_Action_1_1(kd14_1, RENTP_1)
88. TEM1 REGULATION
89. reaction_88: TEM1GDP <=> TEM1GTP
   modifier: LTE1 (raises the rate)
   rate = Michaelis_Menten_1(1, Jatem_1, LTE1_1, TEM1GDP_1)
90. reaction_89: TEM1GTP <=> TEM1GDP
   modifier: BUB2 (raises the rate)
   rate = Michaelis_Menten_1(1, Jitem_1, BUB2_1, TEM1GTP_1)
91. CDC15 REGULATION
92. reaction_91: CDC15i <=> CDC15
   modifiers: TEM1GDP (raises the rate), TEM1GTP (raises the rate), CDC14 (raises the rate)
   rate = Mass_Action_1_1(ka15_1 * TEM1GDP_1 + ka15_2 * TEM1GTP_1 + ka15_3 * CDC14_1, CDC15i_1)
93. reaction_92: CDC15 <=> CDC15i
   rate = Mass_Action_1_1(ki15_1, CDC15_1)
94. PDS1-ESP1
95. reaction_97: (nothing) => PDS1
   rate = Mass_Action_0_1(kspds_1)
96. reaction_98: PDS1 => (nothing)
   modifier: Vdpds (raises the rate)
   rate = Mass_Action_1_1(Vdpds_1, PDS1_1)
97. reaction_99: PDS1 + ESP1 <=> PE
   rate = Mass_Action_2_1(kasesp_1, PDS1_1, ESP1_1)
98. reaction_100: PE <=> PDS1 + ESP1
   rate = Mass_Action_1_1(kdiesp_1, PE_1)
99. reaction_101: PE <=> ESP1
   modifier: Vdpds (raises the rate)
   rate = Mass_Action_1_1(Vdpds_1, PE_1)
100. MARKERS - ORI, BUD, SPN
101. reaction_103: (nothing) => ORI
   modifiers: CLB5 (raises the rate), CLB2 (raises the rate)
   rate = Mass_Action_0_1(ksori_1 * (eorib5_1 * CLB5_1 + eorib2_1 * CLB2_1))
102. reaction_104: ORI => (nothing)
   rate = Mass_Action_1_1(kdori_1, ORI_1)
103. reaction_105: (nothing) => BUD
   modifiers: CLN2, CLN3 (raises the rate), CLB5
   rate = Mass_Action_0_1(ksbud_1 * (ebudn2_1 * CLN2_1 + ebudn3_1 * CLN3_1 + ebudb5_1 * CLB5_1))
104. reaction_106: BUD => (nothing)
   rate = Mass_Action_1_1(kdbud_1, BUD_1)
105. reaction_107: (nothing) => SPN
   modifier: CLB2 (raises the rate)
   rate = Mass_Action_0_1(ksspn_1 * CLB2_1 / (Jspn_1 + CLB2_1))
106. reaction_108: SPN => (nothing)
   rate = Mass_Action_1_1(kdspn_1, SPN_1)
107. CHKPT PROTEINS - MAD2, LTE1, BUB2
108. reaction_110: (nothing) => MAD2
   rate = Mass_Action_0_1(0)
109. reaction_111: (nothing) => LTE1
   rate = Mass_Action_0_1(0)
110. reaction_112: (nothing) => BUB2
   rate = Mass_Action_0_1(0)
111. SBF complexes===============
112. free forms
113. 01f: SWI4 + SWI6 <=> SBFF
   rate = Mass_Action_2_1(kas46_1, SWI4_1, SWI6_1)
114. 01r: SBFF <=> SWI4 + SWI6
   rate = Mass_Action_1_1(kdi46_1, SBFF_1)
115. 02f: WHI5 + SBFF <=> WSF
   rate = Mass_Action_2_1(kasws_1, WHI5_1, SBFF_1)
116. 02r: WSF <=> WHI5 + SBFF
   rate = Mass_Action_1_1(kdiws_1, WSF_1)
117. Prom bound forms
118. 03f: SBFF + PROM2 <=> SBFB
   rate = Mass_Action_2_1(kasprom_1, SBFF_1, PROM2_1)
119. 03r: SBFB <=> SBFF + PROM2
   rate = Mass_Action_1_1(kdiprom_1, SBFB_1)
120. 04f: WSF + PROM2 <=> WSB
   rate = Mass_Action_2_1(kasprom_1, WSF_1, PROM2_1)
121. 04r: WSB <=> WSF + PROM2
   rate = Mass_Action_1_1(kdiprom_1, WSB_1)
122. 05f: WHI5 + SBFB <=> WSB
   rate = Mass_Action_2_1(kasws_1, WHI5_1, SBFB_1)
123. 05r: WSB <=> WHI5 + SBFB
   rate = Mass_Action_1_1(kdiws_1, WSB_1)
124. SWI4B FORM
125. 09f: SWI4 <=> SWI4F
   modifier: BCK2 (raises the rate)
   rate = Mass_Action_1_1(ksbs4_1 * BCK2_1, SWI4_1)
126. 09r: SWI4F <=> SWI4
   rate = Mass_Action_1_1(kdbs4_1, SWI4F_1)
127. 10f: SWI4F + PROM2 <=> SWI4B
   rate = Mass_Action_2_1(kasprom_1, SWI4F_1, PROM2_1)
128. 10r: SWI4B <=> SWI4F + PROM2
   rate = Mass_Action_1_1(kdiprom_1, SWI4B_1)
129. 57f: SWI4B + WHI5 => W4B
   rate = Mass_Action_2_1(kasw4_1, SWI4B_1, WHI5_1)
130. 57r: W4B => SWI4B + WHI5
   rate = Mass_Action_1_1(kdiw4_1, W4B_1)
131. 58: W4B => SWI4B + WHI5PN
   modifier: Vpclnw (raises the rate)
   rate = Mass_Action_1_1(ef5p_1 * Vpclnw_1, W4B_1)
132. CLN3 P'lation Free forms
133. 11f: WHI5 <=> WHI5PN
   modifier: Vpclnw (raises the rate)
   rate = Mass_Action_1_1(ef5p_1 * Vpclnw_1, WHI5_1)
134. 11r: WHI5PN <=> WHI5
   modifier: Vppcln (raises the rate)
   rate = Mass_Action_1_1(Vppcln_1, WHI5PN_1)
135. 12f: SWI6 <=> SWI6P
   modifier: Vpcln (raises the rate)
   rate = Mass_Action_1_1(ef6p_1 * Vpcln_1, SWI6_1)
136. 12r: SWI6P <=> SWI6
   modifier: Vppcln (raises the rate)
   rate = Mass_Action_1_1(Vppcln_1, SWI6P_1)
137. 13f: SBFF <=> SBFF6P
   modifier: Vpcln (raises the rate)
   rate = Mass_Action_1_1(ef6p_1 * Vpcln_1, SBFF_1)
138. 13r: SBFF6P <=> SBFF
   modifier: Vppcln (raises the rate)
   rate = Mass_Action_1_1(Vppcln_1, SBFF6P_1)
139. 14f: WSF <=> WSF5P
   modifier: Vpclnw (raises the rate)
   rate = Mass_Action_1_1(ef5p_1 * Vpclnw_1, WSF_1)
140. 14r: WSF5P <=> WSF
   modifier: Vppcln (raises the rate)
   rate = Mass_Action_1_1(Vppcln_1, WSF5P_1)
141. 15: WSF5P <=> SBFF + WHI5PN
   rate = Mass_Action_1_1(kdiwp_1, WSF5P_1)
   complex unstable
142. 16f: WSF <=> WSF6P
   modifier: Vpcln (raises the rate)
   rate = Mass_Action_1_1(ef6p_1 * Vpcln_1, WSF_1)
143. 16r: WSF6P <=> WSF
   modifier: Vppcln (raises the rate)
   rate = Mass_Action_1_1(Vppcln_1, WSF6P_1)
144. 17: WSF6P <=> WSF56P
   modifier: Vpclnw (raises the rate)
   rate = Mass_Action_1_1(ef5p_1 * Vpclnw_1, WSF6P_1)
145. 18: WSF56P <=> SBFF6P + WHI5PN
   rate = Mass_Action_1_1(kdiwp_1, WSF56P_1)
   complex unstable
146. CLN3 P'lation bound forms
147. 19f: SBFB <=> SBFB6P
   modifier: Vpcln (raises the rate)
   rate = Mass_Action_1_1(ef6p_1 * Vpcln_1, SBFB_1)
148. 19r: SBFB6P <=> SBFB
   modifier: Vppcln (raises the rate)
   rate = Mass_Action_1_1(Vppcln_1, SBFB6P_1)
149. 20f: WSB <=> WSB5P
   modifier: Vpclnw (raises the rate)
   rate = Mass_Action_1_1(ef5p_1 * Vpclnw_1, WSB_1)
   no dissociation to SBFB+WHI5PN, for Wagner 2009.
150. 20r: WSB5P <=> WSB
   modifier: Vppcln (raises the rate)
   rate = Mass_Action_1_1(Vppcln_1, WSB5P_1)
151. 21f: WSB <=> WSB6P
   modifier: Vpcln (raises the rate)
   rate = Mass_Action_1_1(ef6p_1 * Vpcln_1, WSB_1)
152. 21r: WSB6P <=> WSB
   modifier: Vppcln (raises the rate)
   rate = Mass_Action_1_1(Vppcln_1, WSB6P_1)
153. 22f: WSB5P <=> WSB56P
   modifier: Vpcln (raises the rate)
   rate = Mass_Action_1_1(ef6p_1 * Vpcln_1, WSB5P_1)
154. 22r: WSB56P <=> WSB5P
   modifier: Vppcln (raises the rate)
   rate = Mass_Action_1_1(Vppcln_1, WSB56P_1)
155. 23f: WSB6P <=> WSB56P
   modifier: Vpclnw (raises the rate)
   rate = Mass_Action_1_1(ef5p_1 * Vpclnw_1, WSB6P_1)
156. 23r: WSB56P <=> WSB6P
   modifier: Vppcln (raises the rate)
   rate = Mass_Action_1_1(Vppcln_1, WSB56P_1)
157. 24: WSB56P <=> SBFB6P + WHI5PN
   rate = Mass_Action_1_1(kdiwp_1, WSB56P_1)
   complex unstable
158. CLB26 P'lation free forms
159. 25f: SWI6P <=> SWI6PQ
   modifier: Vpclb26 (raises the rate)
   rate = Mass_Action_1_1(ef6q_1 * Vpclb26_1, SWI6P_1)
   Swi6PQ for msn5 export
160. 25r: SWI6PQ <=> SWI6P
   modifier: Vpp14 (raises the rate)
   rate = Mass_Action_1_1(Vpp14_1, SWI6PQ_1)
161. 26f: SBFF6P <=> SBFF6PQ
   modifier: Vpclb26 (raises the rate)
   rate = Mass_Action_1_1(ef6q_1 * Vpclb26_1, SBFF6P_1)
162. 26r: SBFF6PQ <=> SBFF6P
   modifier: Vpp14 (raises the rate)
   rate = Mass_Action_1_1(Vpp14_1, SBFF6PQ_1)
163. 27f: WSF6P <=> WSF6PQ
   modifier: Vpclb26 (raises the rate)
   rate = Mass_Action_1_1(ef6q_1 * Vpclb26_1, WSF6P_1)
164. 27r: WSF6PQ <=> WSF6P
   modifier: Vpp14 (raises the rate)
   rate = Mass_Action_1_1(Vpp14_1, WSF6PQ_1)
165. CLB26 P'lation bound form
166. 28f: SBFB6P <=> SBFB6PQ
   modifier: Vpclb26 (raises the rate)
   rate = Mass_Action_1_1(ef6q_1 * Vpclb26_1, SBFB6P_1)